Pathway figure: Cross-link between TGFB pathway, Wnt pathway, and ILK pathway
Paper: Molecular mechanisms involved in podocyte EMT and concomitant diabetic kidney diseases: an update. Qidi Ying, et al. Ren Fail. 2017;39(1):474-483. PMC6014344, F4
Automatic matches of the figure's words to Homo sapiens gene names (unchecked): TGFB1, SMAD2, SMAD3, APC, SMAD4, CAT
Automatic matches of the figure's words to Mus musculus gene names (unchecked): Tgfb1, Smad2, Smad3, Apc, Smad4, Cat

Caption: Cross-link between TGF-β pathway, Wnt pathway, and ILK pathway. This simplified schematic shows major intracellular signaling networks and mediators involved in the regulation of podocyte EMT. Overall, TGF-β is the prototypic inducer and TGF-β/Smad pathway is the essential one of podocyte EMT, whereas the effects of other mediators are often context-dependent, variable, and incomplete. Activated ILK directly phosphorylates several physiologically important downstream effector kinases including Akt and GSK-3β, leading to the stabilization of β-catenin, which indirectly controls the expression of an array of genes that are required for the EMT process. As to Wnt network, upon binding to Wnt receptor, activated Wnt proteins induce a series of downstream signaling events involving Disheveled (Dvl), axin, adenomatosis polyposis coli (APC), casein kinase-1 (CK-1), and GSK-3β, resulting in dephosphorylation of β-catenin. TGF-β, ILK, and Wnt signals are interconnected and converged at the phosphorylation of GSK-3β and activation of β-catenin, which leads to the activation of EMT transcriptional programs. Therefore, β-catenin, to some extent, could function as a master switch that can integrate signal inputs from multiple pathways and control the EMT-related transcriptome.
